WP9QY peptide
Homo sapiens, Comparative Toxicogenomics Database, MeSH C501648

Interactions in context:
- WP9QY peptide inhibits the reaction [LEP protein results in increased phosphorylation of STAT3 protein] (PMID 27226618)

Effects on cell and tissue processes:
- WP9QY peptide affects the reaction [methylmercuric chloride results in decreased cellular metabolic process], in HEK293 Cells (PMID 31878059)
- WP9QY peptide affects the reaction [TNFRSF10C protein affects the reaction [methylmercuric chloride results in decreased cellular metabolic process]], in HEK293 Cells (PMID 31878059)
